Text mining of the figure suggests these Homo sapiens genes: ELF2, BCAP31, SPON1, HSP90AA1

Caption: Protein processing in the endoplasmic reticulum pathway. (A) Simplified scheme of protein processing in the endoplasmic reticulum showing genes/proteins differentially expressed/represented and biological processes affected in response to A. phagocytophilum infection of tick cells. Differences refer to infected versus uninfected tick cells. Discontinuous arrows indicate the presence of other enzymes in the pathway. Abbreviations: eIF2a, translation initiation factor 2, alpha subunit; ASK1, apoptosis signal-regulating kinase 1; MKK, mitogen-activated protein kinase; Bap31, B-cell receptor-associated protein; sHSF, heat shock protein; Hsp70, heat shock protein 70; Hsp90, heat shock protein 90; DUB, ataxin. (B) Some of the genes differentially expressed in response to A. phagocytophilum infection of tick cells directly correlated with the metabolomics results for certain amino acids. Gene accession numbers are given in .
Paper: Integrated Metabolomics, Transcriptomics and Proteomics Identifies Metabolic Pathways Affected by Anaplasma phagocytophilum Infection in Tick Cells. Margarita Villar, et al. Mol Cell Proteomics. 2015 Dec;14(12):3154-3172. PMC4762615, F4
Pathway figure: Protein processing in the endoplasmic reticulum pathway
